# O-methyltransferase
KEGG ortholog K15971
Symbol: tcmP, elmP
EC: 2.1.1.-

Reactions catalysed
- Tetracenomycin E + S-Adenosyl-L-methionine <=> Tetracenomycin A2 + S-Adenosyl-L-homocysteine (R06703)
- S-Adenosyl-L-methionine + Tetracenomycin B3 <=> S-Adenosyl-L-homocysteine + Tetracenomycin B2 (R06713)

Pathways
- Biosynthesis of type II polyketide products (map01057)
- Metabolic pathways (map01100)
- Biosynthesis of secondary metabolites (map01110)

Modules
- Tetracenomycin C/8-demethyltetracenomycin C biosynthesis, tetracenomycin F2 => tetracenomycin C/8-demethyltetracenomycin C (M00783)

Functional classification
- KEGG Orthology (KO) > Brite Hierarchies > Protein families: metabolism > Polyketide biosynthesis proteins
- Polyketide biosynthesis proteins > Polyketide tailoring proteins > Methylase

Cross-references
- COG: COG3315

References
- Decker H et al. Nucleotide sequences and heterologous expression of tcmG and tcmP, biosynthetic genes for tetracenomycin C in Streptomyces glaucescens. J Bacteriol 175:3876-86 (1993) PMID:8509339
- Ramos A et al. Biosynthesis of elloramycin in Streptomyces olivaceus requires glycosylation by enzymes encoded outside the aglycon cluster. Microbiology 154:781-8 (2008) doi:10.1099/mic.0.2007/014035-0
